N(alpha)-acetyl-6-diazo-5-oxo-L-norleucine (cpd39642) in ModelSEED biochemistry

formula C8H11N3O4, charge 0; SMILES CC(=O)N[C@@H](CCC(=O)C=[N+]=N)C(=O)[O-]; InChIKey FCXJUAROUBYGCC-ZETCQYMHSA-N

Synonyms: N-Ac-DON; N-acetyl-6-diazo-5-oxo-L-norleucine; duazomycin A

MetaCyc CPD-24750; ChEBI 183232

Formed in:
- Acetyl-CoA + 6-diazo-5-oxo-L-norleucine <=> CoA + H+ + N(alpha)-acetyl-6-diazo-5-oxo-L-norleucine (rxn56698)
Consumed in:
- ATP + N(alpha)-acetyl-6-diazo-5-oxo-L-norleucine + a holo-[6-diazo-5-oxo-L-norleucine-carrier protein] <=> PPi + AMP + an N-acetyl-6-diazo-5-oxo-L-norleucyl-[6-diazo-5-oxo-L-norleucine-carrier protein] (rxn57664)